2-C-methyl-D-erythritol 2,4-cyclodiphosphate synthase (gene ISPF, UniProt A6LF29, HMDBP12200); also called MECDP-synthase, MECPP-synthase, MECPS

Organism: Parabacteroides distasonis ATCC 8503
EC: 4.6.1.12
Specific function: Involved in the biosynthesis of isopentenyl diphosphate (IPP) and dimethylallyl diphosphate (DMAPP), two major building blocks of isoprenoid compounds. Catalyzes the conversion of 4-diphosphocytidyl-2-C-methyl-D-erythritol 2-phosphate (CDP-ME2P) to 2-C-methyl-D-erythritol 2,4-cyclodiphosphate (ME-CPP) with a corresponding release of cytidine 5-monophosphate (CMP).
Domains: YgbB (PF02542)

Pathways
Biosynthesis of secondary metabolites (map01110); isopentenyl diphosphate biosynthesis via DXP pathway; Terpenoid backbone biosynthesis (map00900)

Associated metabolites
2-C-Methyl-D-erythritol

Gene Ontology
Biological process: terpenoid biosynthetic process; isopentenyl diphosphate biosynthetic process, methylerythritol 4-phosphate pathway
Molecular function: metal ion binding; 2-C-methyl-D-erythritol 2,4-cyclodiphosphate synthase activity

References
PMID 17579514